Pathway: L-methionine biosynthesis via de novo pathway
Organism: Photobacterium profundum (strain SS9)

Class: Amino-acid biosynthesis

Sub-pathway: L-methionine from L-homocysteine (MetE route)
Step 1 of 1: 5-methyltetrahydropteroyltriglutamate--homocysteine methyltransferase, gene metE (PBPRA1379), UniProt Q6LSD6, EC 2.1.1.14
  5-methyltetrahydropteroyltri-L-glutamate + L-homocysteine = tetrahydropteroyltri-L-glutamate + L-methionine [RHEA:21196]
  Cofactors: Zn(2+)
  Function: Catalyzes the transfer of a methyl group from 5-methyltetrahydrofolate to homocysteine resulting in methionine formation.
  Evidence for the pathway: by sequence model

Sub-pathway: O-succinyl-L-homoserine from L-homoserine
Step 1 of 1: Homoserine O-succinyltransferase, gene metAS (PBPRA0369), UniProt Q6LV74, EC 2.3.1.46
  L-homoserine + succinyl-CoA = O-succinyl-L-homoserine + CoA [RHEA:22008]
  Location: Cytoplasm
  Evidence for the pathway: by sequence model
